MET (met proto-oncogene (hepatocyte growth factor receptor))
Signalling relations curated in SPIKE. Organism: Homo sapiens.

Member of: RTKs (family)
Upstream: mir-199a inhibits (-) MET [Kim 2008, PMID 18456660]
Upstream: TP53 activates (+) MET by transcription regulation. Automated transfer [Riley 2008, PMID 18431400]
Upstream: MIR23B inhibits (-) MET. Luciferase activity assay [Salvi 2009, PMID 19490101]
Upstream: MIR34A inhibits (-) MET. Luciferase activity assay [Li 2009, PMID 19773441]
Upstream: MIR206 inhibits (-) MET. Luciferase activity assay [Yan 2009, PMID 19710019]
Upstream: HGF activates (+) MET by physical interaction. HGF binding trigers autophosphorylation of Met TK [Bottaro 1991, PMID 1846706]
Downstream: MET activates (+) PLC-gamma by physical interaction [Machide 2000, PMID 10896658]
Downstream: MET activates (+) CTTN by phosphorylation [Crostella 2001, PMID 11439336]
Downstream: MET inhibits (-) CTNNB1. Extracted automatically from Kegg XML filespath:hsa04520
Downstream: MET inhibits (-) CTNND1. Extracted automatically from Kegg XML filespath:hsa04520
Downstream: MET activates (+) GRB2-SOS1/2 by phosphorylation, acting on SHC1 [Birchmeier 2003, PMID 14685170]
Interacts with: HGS (IP) [PMID 16713569]; RANBP9 (Y2H) [PMID 12147692]; HGF (Y2H) [PMID 14685170, 17145710]; GAB1 (IP) [PMID 10913131, 14685170]; CBL [PMID 11894096]; ITGB4 [PMID 11733063]; YWHAZ (Y2H) [PMID 17145710, 17353931]; PLXNB1 (IP) [PMID 12198496]; CSH1 [PMID 7731718]; PIK3R1 (IP) [PMID 15735664]; PTPN1 [PMID 16537444]; PTPN11 (IP) [PMID 18579758]